# bifunctional isochorismate lyase / aryl carrier protein
KEGG ortholog K01252
Symbol: entB, dhbB, vibB, mxcF
EC: 3.3.2.1, 6.3.2.14

Reactions catalysed:
Isochorismate + H2O <=> (2S,3S)-2,3-Dihydro-2,3-dihydroxybenzoate + Pyruvate (R03037)
6 ATP + 3 2,3-Dihydroxybenzoate + 3 L-Serine <=> Enterochelin + 6 AMP + 6 Diphosphate (R07644)

Pathways:
Biosynthesis of siderophore group nonribosomal peptides (map01053)
Biosynthesis of secondary metabolites (map01110)

Functional classification:
KEGG Orthology (KO) > Brite Hierarchies > Protein families: metabolism > Polyketide biosynthesis proteins
Enzymes > 3. Hydrolases > 3.3  Acting on ether bonds > 3.3.2  Ether hydrolases > 3.3.2.1  isochorismatase
Enzymes > 6. Ligases > 6.3  Forming carbon-nitrogen bonds > 6.3.2  Acid-D-amino-acid ligases (peptide synthases) > 6.3.2.14  enterobactin synthase
Polyketide biosynthesis proteins > Nonribosomal peptide synthetase (NRPS) > Iterative NRPS > Enterobactin synthetase
Polyketide biosynthesis proteins > Nonribosomal peptide synthetase (NRPS) > Iterative NRPS > Bacillibactin synthetase
Polyketide biosynthesis proteins > Nonribosomal peptide synthetase (NRPS) > Nonlinear NRPS > Vibriobactin synthetase
Polyketide biosynthesis proteins > Nonribosomal peptide synthetase (NRPS) > Nonlinear NRPS > Myxochelin synthetase
Polyketide biosynthesis proteins > Nonribosomal peptide synthetase (NRPS) > Nonlinear NRPS > Vanchrobactin synthetase

Genes in model organisms:
Escherichia coli K-12 MG1655: entB
Bacillus subtilis subsp. subtilis 168: dhbB

Cross-references:
COG: COG1535 COG3433
GO: 0008908 0009366

References:
Nahlik MS et al. Nucleotide sequence and transcriptional organization of the Escherichia coli enterobactin biosynthesis cistrons entB and entA. J Bacteriol 171:784-90 (1989) PMID:2521621
Gehring AM et al. Enterobactin biosynthesis in Escherichia coli: isochorismate lyase (EntB) is a bifunctional enzyme that is phosphopantetheinylated by EntD and then acylated by EntE using ATP and 2,3-dihydroxybenzoate. Biochemistry 36:8495-503 (1997) PMID:9214294
